Elloramycin biosynthetic gene cluster (DoBISCUIT) (part 2 of 2)

Organism: Streptomyces olivaceus; strain Tü2353

- elmNII (Ello_00150, AM900040 12132-13181, +): putative C-3 O-methyltransferase. 3.2 modification methylation; EC 2.1.1.-
  PMID 18310024: Biosynthesis of elloramycin in Streptomyces olivaceus requires glycosylation by enzymes encoded outside the aglycon cluster. (Microbiology. , 2008) Curator's comment: elloramycin clusterの同定論文。 elmNIIについては配列解析のみ。 elmNII: C3 O-methyltransferase TcmNのC末に高い類似性があることから、中間体tetracenomycin D3のC-3でのmethoxy基生成を担うO-methyltransferaseであると提唱されている。 tetracenomycin D3 → tetracenomycin B3 Related Reference ACC P16559 PmId PMID 1548230: Nucleotide sequence of the tcmII-tcmIV region of the tetracenomycin C biosynthetic gene cluster of Streptomyces glaucescens and evidence that the tcmN gene encodes a multifunctional cyclase-dehydratase-O-methyl transferase. (J Bacteriol. , 1992) Curator's comment: Blast 2nd, id65%, 1e-119, C-term部分hit[151-494/494aa] Streptomyces glaucescens_tcmN Multifunctional cyclase-dehydratase-3-O-methyl transferase tcmN S.glaucescens由来の抗生剤tetracenomycin C (Tcm C)合成に関わる遺伝子の一つ、tcmNに関する実験論文。 Tcm CのC-3 OH基のメチル化に影響のあるtcmII, IV mutantでは、tcmII, IV領域に不全がある。 この領域からORF(tcmN)を同定。 tcmNを含むfragmentでこれらmutantsは相補される。 tcmNのN末側は117codonsまで削除されてもレベルは低下するものの相補が可能。 逆にC末側の削除は21codonsでも両mutantsの相補が激減する。 (と、本文にあるが、結果を示すTABLE 2からはそれを読み取れない。) 以上から、 ・tcmNの翻訳が1つ以上の内部positionで開始できること、 ・vivoではposition 118がstart siteとして使用されること、 ・C末側は3-O-methyltransferaseをコードすること、 ・N末側は3-O-methyltransferase不全の相補に関連しないこと、 が示唆されている。 TcmNのN末は非還元polyketide鎖のcyclaseであるが、その反応産物はTcmNのC末にあるmethyltransferaseの直接的な基質ではない。 ACC Q7X2G8 NITE Gilvo_00100 PmId PMID 22800463: Roles of the synergistic reductive O-methyltransf
- elmP (Ello_00160, AM900040 13178-14008, +): putative C-9 carboxyl O-methyltransferase. 3.2 modification methylation; EC 2.1.1.-
  PMID 18310024: Biosynthesis of elloramycin in Streptomyces olivaceus requires glycosylation by enzymes encoded outside the aglycon cluster. (Microbiology. , 2008) Curator's comment: elloramycin clusterの同定論文。 elmPについては配列解析のみ。 elmP: Carboxyl O-methyltransferase closest matchはTcmP. 中間体tetracenomycin B3のC-9に付着したcarboxyl基で働くO-methyltransferaseであると提唱されている。 tetracenomycin B3 → tetracenomycin B2 (9-carboxymethyl-tetracenomycin B3) Related Reference ACC P39887 PmId PMID 8509339: ( , ) Curator's comment: Blast 2nd, id60%, 2e-86 Streptomyces glaucescens_tcmP Tetracenomycin polyketide synthesis O-methyltransferase tcmP S.glaucescensのtetracenomycin(TCM) C合成に関わる遺伝子群のうち、tcmGおよびtcmPについての解析。クローニング、シークエンス解析およびrecombinant(E.coliにて過剰発現)を用いた機能解析。 ・tcmPはO-methyltransferaseをコードし、 TCM EのC-9 carboxy基をメチル化してTCM A2を得る。 ・tcmGはTCM A2のpositions C-4, C-4a, C-12aでのhydroxylationを担い、TCM Cをもたらす。 これら2遺伝子産物は、TCM C合成における最終段階で利用される。
- elmMI (Ello_00170, AM900040 14028-15164, +): L-rhamnose C-2' O-methyltransferase. tri-O-methylrhamnose; 2.3 modification addition of sugar moiety; EC 2.1.1.-
  PMID 11376004: Deoxysugar methylation during biosynthesis of the antitumor polyketide elloramycin by Streptomyces olivaceus. Characterization of three methyltransferase genes. (J Biol Chem. , 2001) PMID 18310024: Biosynthesis of elloramycin in Streptomyces olivaceus requires glycosylation by enzymes encoded outside the aglycon cluster. (Microbiology. , 2008) Curator's comment: [PMID:11376004](2001) elloramycin aglycone合成cosmid cos16F4からelmMI, elmMII, elmMIII を同定。 配列解析、DB比較、各geneの異種性発現、vitroでのmethylating activity測定。 これらの結果から、ElmMI はaglyconeに付着した後の糖の2'-positionでOH基のメチル化をする。 各種糖基質に対する活性の違いから、C2', C3', C4'の順にメチル化されることもわかっている。 -- [PMID:18310024](2008) elloramycin cluster同定論文。 elmMI の機能に関しては上記論文引用。 elmMI : Rhamnose C2'-methyltransferase
- elmGT (Ello_00180, AM900040 15166-16314, +): glycosyltransferase. L-rhamnose; 2.3 modification addition of sugar moiety
  PMID 11306350: Identification of a sugar flexible glycosyltransferase from Streptomyces olivaceus, the producer of the antitumor polyketide elloramycin. (Chem Biol. , 2001) PMID 12444703: Digitoxosyltetracenomycin C and glucosyltetracenomycin C, two novel elloramycin analogues obtained by exploring the sugar donor substrate specificity of glycosyltransferase ElmGT. (J Nat Prod. , 2002) PMID 18310024: Biosynthesis of elloramycin in Streptomyces olivaceus requires glycosylation by enzymes encoded outside the aglycon cluster. (Microbiology. , 2008) PMID 19233921: Modulation of deoxysugar transfer by the elloramycin glycosyltransferase ElmGT through site-directed mutagenesis. (J Bacteriol. , 2009) Curator's comment: [PMID:11306350](2001) sugar flexible glycosyltransferase gene(elmGT)の同定。 S.albusでelmGTを異種性発現すると、自然な糖基質L-rhamnoseに加えて、異なるmonosaccharides(both L- and D-sugars) and disaccharideをelloramycin aglycone 8-DMTCへ移動できた。 -- [PMID:12444703](2002) abstract ElmGTは活性化されたnon-deoxygenated sugar NDP-D-glucoseなどでも反応可能。 -- [PMID:18310024](2008) elloramycin clusterの同定。 elmGTの機能に関しては上記論文引用。 elmGT: Glycosyltransferase -- [PMID:19233921](2009) L309 and N312におけるSite-directed mutagenesisにより、基質特異性がもっと正確になる。
- elmMII (Ello_00190, AM900040 16311-17483, +): L-rhamnose C-3' O-methyltransferase. tri-O-methylrhamnose; 2.3 modification addition of sugar moiety; EC 2.1.1.-
  PMID 11376004: Deoxysugar methylation during biosynthesis of the antitumor polyketide elloramycin by Streptomyces olivaceus. Characterization of three methyltransferase genes. (J Biol Chem. , 2001) PMID 18310024: Biosynthesis of elloramycin in Streptomyces olivaceus requires glycosylation by enzymes encoded outside the aglycon cluster. (Microbiology. , 2008) Curator's comment: [PMID:11376004](2001) elloramycin aglycone合成cosmid cos16F4からelmMI, elmMII, and elmMIII を同定。 配列解析、DB比較、各geneの異種性発現、vitroでのmethylating activity測定。 これらの結果から、ElmMII はaglyconeに付着した後の糖の3'-positionでOH基のメチル化をする。 各種糖基質に対する活性の違いから、C2', C3', C4'の順にメチル化されることもわかっている。 -- [PMID:18310024](2008) elloramycin cluster同定論文。 elmMII の機能に関しては上記論文引用。 elmMII : Rhamnose C3'-methyltransferase
- elmMIII (Ello_00200, AM900040 17510-18295, +): L-rhamnose C-4' O-methyltransferase. tri-O-methylrhamnose; 2.3 modification addition of sugar moiety; EC 2.1.1.-
  PMID 11376004: Deoxysugar methylation during biosynthesis of the antitumor polyketide elloramycin by Streptomyces olivaceus. Characterization of three methyltransferase genes. (J Biol Chem. , 2001) PMID 18310024: Biosynthesis of elloramycin in Streptomyces olivaceus requires glycosylation by enzymes encoded outside the aglycon cluster. (Microbiology. , 2008) Curator's comment: [PMID:11376004](2001) elloramycin aglycone合成cosmid cos16F4からelmMI, elmMII, and elmMIII を同定。 配列解析、DB比較、各geneの異種性発現、vitroでのmethylating activity測定。 これらの結果から、ElmMIII はaglyconeに付着した後の糖の4'-positionでOH基のメチル化をする。 各種糖基質に対する活性の違いから、C2', C3', C4'の順にメチル化されることもわかっている。 -- [PMID:18310024](2008) elloramycin cluster同定論文。 elmMIII の機能に関しては上記論文引用。 elmMIII : Rhamnose C4'-methyltransferase
- Ello_00210 (Ello_00210, AM900040 18668-19450, +): 
- Ello_00220 (Ello_00220, AM900040 19447-20376, +): 
- Ello_00230 (Ello_00230, AM900040 21655-20417, -): 
- Ello_00240 (Ello_00240, AM900040 23718-21952, -): 
- Ello_00250 (Ello_00250, AM900040 23835-24201, +): 
- rhaD (Ello_00260, AM889123 26511-25630, -): putative dTDP-4-dehydrorhamnose reductase putative dTDP-4-keto-L-rhamnose reductase. L-rhamnose; 2.3 modification addition of sugar moiety; EC 1.1.1.133
  PMID 18310024: Biosynthesis of elloramycin in Streptomyces olivaceus requires glycosylation by enzymes encoded outside the aglycon cluster. (Microbiology. , 2008) Curator's comment: elloramycin clusterの同定論文。 elloramycinのsugar motiety L-rhamnose生合成に必要なrhaA-D genesは、PKSなどが含まれるclusterとは別のclusterに存在する。両subclustersがelloramycin生合成に必要であることは、rhaB不活化とS.lividansでの異種性plasmid発現により確認されている。 rhaD: 4-Ketoreductase 配列解析から、このORFはL-rhamnose生合成における4-ketoreductaseとして機能すると提唱されている。 Related Reference ACC Q93F84 PmId PMID 12147463: Homologs of the Rml enzymes from Salmonella enterica are responsible for dTDP-beta-L-rhamnose biosynthesis in the gram-positive thermophile Aneurinibacillus thermoaerophilus DSM 10155. (Appl Environ Microbiol. , 2002) Curator's comment: Blast 251st, id39%, 5e-46 Aneurinibacillus thermoaerophilus_rmlD dTDP-dehydrorhamnose reductase (EC 1.1.1.133) Aneurinibacillus thermoaerophilusのdTDP-4-dehydrorhamnose reductase (RmlD)をE. coliで発現させ、活性等の諸性質について調べている。
- rhaB (Ello_00270, AM889123 27497-26508, -): putative dTDP-glucose 4,6-dehydratase. L-rhamnose; 2.3 modification addition of sugar moiety; EC 4.2.1.46
  PMID 18310024: Biosynthesis of elloramycin in Streptomyces olivaceus requires glycosylation by enzymes encoded outside the aglycon cluster. (Microbiology. , 2008) Curator's comment: elloramycin clusterの同定論文。 elloramycinのsugar motiety L-rhamnose生合成に必要なrhaA-D genesは、PKSなどが含まれるclusterとは別のclusterに存在する。両subclustersがelloramycin生合成に必要であることは、rhaB不活化とS.lividansでの異種性plasmid発現により確認されている。 rhaB: 4,6-Dehydratase 配列解析から、このORFはL-rhamnose生合成における4,6-dehydrataseとして機能すると提唱されている。また、rhaB geneの挿入不活化でelloramycin非産生、elloramycin aglycone 8-DMTCを蓄積する。 Related Reference ACC Q9ZGH3 NITE Pikro_00130 PmId PMID 9770448: A gene cluster for macrolide antibiotic biosynthesis in Streptomyces venezuelae: architecture of metabolic diversity. (Proc Natl Acad Sci U S A. , 1998) PMID 14570895: High resolution X-ray structure of dTDP-glucose 4,6-dehydratase from Streptomyces venezuelae. (J Biol Chem. , 2004) Curator's comment: Blast 20th, id67%, 1e-126 Streptomyces venezuelae_desIV dTDP-glucose 4,6-dehydratase(EC 4.2.1.46) -- [PMID: 9770448](1998) DesIV: TDP-glucose 4,6-dehydratase desI, desII, desIII, desIV, desV, desVI, and desVIII はdeoxysugar生合成を担う。 --- [PMID: 14570895](2004) DesIVの反応産物dTDP-4-keto-6-deoxy-D-glucoseを測定することで酵素活性をみて、activeなDesIV proteinのみを結晶化に使用している。
- rhaA (Ello_00280, AM889123 27601-28482, +): putative glucose-1-phosphate thymidylyltransferase putative dTDP-glucose synthase. L-rhamnose; 2.3 modification addition of sugar moiety; EC 2.7.7.24
  PMID 18310024: Biosynthesis of elloramycin in Streptomyces olivaceus requires glycosylation by enzymes encoded outside the aglycon cluster. (Microbiology. , 2008) Curator's comment: elloramycin clusterの同定論文。 elloramycinのsugar motiety L-rhamnose生合成に必要なrhaA-D genesは、PKSなどが含まれるclusterとは別のclusterに存在する。両subclustersがelloramycin生合成に必要であることは、rhaB不活化とS.lividansでの異種性plasmid発現により確認されている。 rhaA: NDP-D-glucose synthase 配列解析から、このORFはL-rhamnose生合成におけるNDP-D-glucose synthaseとして機能すると提唱されている。 Related Reference ACC P72017 PmId PMID 9084178: ( , ) Curator's comment: Blast 160th, id61%, 1e-100 Mycobacterium tuberculosis_rmlA(rfbA) Glucose-1-phosphate thymidylyltransferase(EC 2.7.7.24) -- [PMID: 9084178](1997) rfbA gene cloning, E. coli発現タンパクで活性見ている。 -- [PMID: 11302803](2001) dTTP + Glc-1P => dTDP-rhamnose 合成に関与する、RmlA, B, C, Dについて。 E. coli発現タンパク、RmlA, C, Dで活性みている。
- rhaC (Ello_00290, AM889123 28500-29105, +): putative dTDP-4-dehydrorhamnose 3,5-epimerase. L-rhamnose; 2.3 modification addition of sugar moiety; EC 5.1.3.13
  PMID 18310024: Biosynthesis of elloramycin in Streptomyces olivaceus requires glycosylation by enzymes encoded outside the aglycon cluster. (Microbiology. , 2008) Curator's comment: elloramycin clusterの同定論文。 elloramycinのsugar motiety L-rhamnose生合成に必要なrhaA-D genesは、PKSなどが含まれるclusterとは別のclusterに存在する。両subclustersがelloramycin生合成に必要であることは、rhaB不活化とS.lividansでの異種性plasmid発現により確認されている。 rhaC: 3,5-Epimerase 配列解析から、このORFはL-rhamnose生合成における3,5-epimeraseとして機能すると提唱されている。 Related Reference ACC Q9L9E5 PmId PMID 16514445: Characterisation of Streptomyces spheroides NovW and revision of its functional assignment to a dTDP-6-deoxy-D-xylo-4-hexulose 3-epimerase. (Chem Commun (Camb). , 2006) Curator's comment: Blast 15th, id63%, 4e-67 Streptomyces spheroides_novW NovW abstract: vitroでのrecombinant Streptomyces spheroides NovWの特徴づけから、3,5-epimeraseではなく有意に3-epimerase活性のみを持つことが示唆される。 ACC Q331R1 PmId PMID 15049360: Cloning, expression, and biological function of a dTDP-deoxyglucose epimerase (gerF) gene from Streptomyces sp. GERI-155. (Biotechnol Lett. , 2004) PMID 17053005: Biosynthesis of dTDP-6-deoxy-beta-D-allose, biochemical characterization of dTDP-4-keto-6-deoxyglucose reductase (GerKI) from Streptomyces sp. KCTC 0041BP. (Glycobiology. , 2007) Curator's comment: Blast 55th, id56%, 1e-56 Streptomyces sp. KCTC 0041BP_gerF NDP-hexose-3-epimerase --- [PMID: 15049360](2004) Streptomyces sp. GERI-155 = Streptomyces sp. KCTC 0041BP dTDP-deoxyglucose epimerase geneをコードすると思われるgerFをE.coliで発現、精製、機能確認。 精製された酵
- galE3 (Ello_00300, AM889123 29199-30188, +): putative UDP-glucose 4-epimerase putative UDP-galactose 4-epimerase. 5.1 general function; EC 5.1.3.2
  PMID 18310024: Biosynthesis of elloramycin in Streptomyces olivaceus requires glycosylation by enzymes encoded outside the aglycon cluster. (Microbiology. , 2008) Curator's comment: elloramycin clusterの同定論文。 elloramycinのsugar motiety L-rhamnose生合成に必要なrhaA-D genesは、PKSなどが含まれるclusterとは別のclusterに存在する。両subclustersがelloramycin生合成に必要であることは、rhaB不活化とS.lividansでの異種性plasmid発現により確認されている。 galE3: UDP-D-Glucose 4-epimerase galE3はrhaA-D genesと並んでいる。 詳細記載なし。 Related Reference ACC Q9S6S4 PmId Curator's comment: Blast 312th, id40%, 4e-63 Lactococcus lactis_galE UDP-galactose 4-epimerase(EC 5.1.3.2) Escherichia coliやL. lactisのmutantsを用いた相補実験により、galP,galK, galT, galE遺伝子の機能を見ている。 galPMKTE genesはgalactose利用に関連する。 ACC P13226 PmId PMID 3335481: ( , ) Curator's comment: Blast 425th, id43%, 9e-60 Streptomyces lividans_galE UDP-glucose 4-epimerase(EC 5.1.3.2) synonym: UDP-galactose 4-epimerase ガラクトース利用遺伝子群のDNA配列と遺伝子構成を決める。大腸菌のgalE、galT、galK欠失株をそれぞれcomplementする遺伝子群があり、DNA配列解析よりこれら遺伝子群がgalT, galE, galKと相同性があるオペロンを構成していることがわかる。(遺伝子の順番が異なる)
- proB (Ello_00310, AM889123 30244-31386, +): putative glutamate 5-kinase putative gamma-glutamyl kinase. 5.1 general function

PKS Type: TypeII
Starter Unit: acetyl-CoA
Chain Length: 10
Sugar Unit: tri-O-methylrhamnose
Classification: Naphthacenequinone
Activity: Antibacterial, Antitumor
Composition: A: C32H36O15, Elloramycin

References
Identification of a sugar flexible glycosyltransferase from Streptomyces olivaceus, the producer of the antitumor polyketide elloramycin. Blanco G, Patallo EP, Brana AF, Trefzer A, Bechthold A, Rohr J, Mendez C, Salas JA. Chem Biol. 8 (2001) 253-63, PMID 11306350
Cloning, sequencing, and heterologous expression of the elmGHIJ genes involved in the biosynthesis of the polyketide antibiotic elloramycin from Streptomyces olivaceus Tu2353. Rafanan ER Jr, Le L, Zhao L, Decker H, Shen B. J Nat Prod. 64 (2001) 444-9, PMID 11325225
Deoxysugar methylation during biosynthesis of the antitumor polyketide elloramycin by Streptomyces olivaceus. Characterization of three methyltransferase genes. Patallo EP, Blanco G, Fischer C, Brana AF, Rohr J, Mendez C, Salas JA. J Biol Chem. 276 (2001) 18765-74, PMID 11376004
Digitoxosyltetracenomycin C and glucosyltetracenomycin C, two novel elloramycin analogues obtained by exploring the sugar donor substrate specificity of glycosyltransferase ElmGT. Fischer C, Rodriguez L, Patallo EP, Lipata F, Brana AF, Mendez C, Salas JA, Rohr J. J Nat Prod. 65 (2002) 1685-9, PMID 12444703
Biosynthesis of elloramycin in Streptomyces olivaceus requires glycosylation by enzymes encoded outside the aglycon cluster. Ramos A, Lombo F, Brana AF, Rohr J, Mendez C, Salas JA. Microbiology. 154 (2008) 781-8, PMID 18310024
Modulation of deoxysugar transfer by the elloramycin glycosyltransferase ElmGT through site-directed mutagenesis. Ramos A, Olano C, Brana AF, Mendez C, Salas JA. J Bacteriol. 191 (2009) 2871-5, PMID 19233921